IKBKE mediated AR signalling
IKBKE activity enhances AR levels in advanced prostate cancer via modulation of the Hippo pathway. Alex Bainbridge, et al. Nucleic Acids Res. 2020 Jun 4;48(10):5366-5382. PMC7261174, F10

Model of IKBKE mediated AR signalling. (A) IKBKE up-regulation in prostate cancer enhances the ubiquitination and turnover of LATS2 in a kinase dependent manner. This is turn promotes nuclear localization of YAP and transcription of YAP regulated genes, including c-MYC. Up-regulated levels of nuclear c-MYC result in up-regulation of c-MYC regulated genes, such as AR. This results in a large pool of AR in cells which in turn, upon ligand mediated activation can also be co-activated by nuclear YAP. (B) Upon inhibition of IKBKE kinase activity, LATS2-Ub is impaired allowing the protein to accumulate and phosphorylate YAP. Phosphorylated YAP is held in the cytoplasm and subsequently targeted for proteasomal degradation. This results in c-MYC downregulation which in turn results in AR down-regulation, including constitutively active AR splice variants, and therefore AR regulated gene expression. Ub, ubiquitin; P, phosphate.

Candidate Homo sapiens genes, from OCR of the figure and alias matching: IKBKE, LATS2, MYC, AR
